# EIF2S1
Type: protein
Organism: Homo sapiens
Identifier: P05198
Protein name: Eukaryotic translation initiation factor 2 subunit 1

Targets:
EIF2S1 up-regulates Protein_synthesis (phenotype) (indirect). PMID 31226023, PMID 11381086
EIF2S1 is a component of Ternary_GTP_eIF2_tRNA_complex (complex). PMID 32955564
EIF2S1 increases the expression of ATF4 by transcriptional regulation (indirect). PMID 24714526
EIF2S1 increases the expression of HBG1 by transcriptional regulation (indirect). PMID 24714526
EIF2S1 increases the expression of HBG2 by transcriptional regulation (indirect). PMID 24714526
EIF2S1 down-regulates the quantity of ATF4 by transcriptional regulation. PMID 27629041